# GDP-D-mannuronate
KEGG compound C00976
Also called: GDP-D-mannuronic acid

Properties
Formula: C16H23N5O17P2
Exact mass: 619.0564
Mol weight: 619.32

Reactions
GDP-mannose + H2O + 2 NAD+ <=> GDP-D-mannuronate + 2 NADH + 2 H+ (R00880, EC 1.1.1.132)
GDP-D-mannuronate + (Alginate)n <=> GDP + (Alginate)n (R03129, EC 2.4.1.33)
GDP-D-mannuronate + (beta-D-Mannuronate)n <=> (beta-D-Mannuronate)n + GDP (R08692, EC 2.4.1.33)

Pathways
Fructose and mannose metabolism (map00051)
Amino sugar and nucleotide sugar metabolism (map00520)
Metabolic pathways (map01100)
Biosynthesis of nucleotide sugars (map01250)

Classification
Nucleotide sugars [br08020.html] > Monosaccharides vs nucleotides

Cross-references
PubChem: 4225
ChEBI: 85507
PDB-CCD: GDX[PDBj]
J-GLOBAL: J2.731.034F
